5-fluorowillardiine
Mus musculus, Comparative Toxicogenomics Database, MeSH C095178

Interactions in context:
- GRIA3 protein affects the susceptibility to 5-fluorowillardiine (PMID 15264227)
